MNXR199034: reaction in the MetaNetX namespace

Reaction: 2-oxoglutarate (MNXM1368744) + 22,26-Dihydroxycholesterol (MNXM1556137) + O2 (MNXM735438) = CO2 (MNXM13) + 16alpha,22,26-Trihydroxycholesterol (MNXM1556138) + succinate (MNXM25)
Mass and charge balanced.
EC numbers: 1.14.11.-

The same reaction in each source database:
- KEGG R12848: 22,26-Dihydroxycholesterol + 2-Oxoglutarate + Oxygen <=> 16alpha,22,26-Trihydroxycholesterol + Succinate + CO2
